One subsystem of iPC815, a genome-scale metabolic model of Yersinia pestis CO92: 6 reactions and 1 gene.

reaction | equation | compartment | EC | gene rule | PMID
Adenylate kinase | AMP + ATP <=> 2 ADP | cytosol | 2.7.4.3 | adk [YPO3118] | -
Adenylate kinase | CMP + CTP <=> 2 CDP | cytosol | - | adk [YPO3118] | -
Adenylate kinase | CTP + DCMP <=> CDP + DCDP | cytosol | - | adk [YPO3118] | -
Adenylate kinase | Trimetaphosphate P3O9 + Ttp <=> 2 Tdp | cytosol | - | adk [YPO3118] | -
Adenylate kinase | DTMP + Ttp <=> DTDP + Tdp | cytosol | - | adk [YPO3118] | -
Deoxyadenylate kinase | ATP + DAMP <=> ADP + DADP | cytosol | 2.7.4.11, 2.7.4.13, 2.7.4.3 | adk [YPO3118] | -

Subsystem: purine metabolism